Caption: Working Model of the Interplay between the Kennedy Pathway and the Lands Cycle.This model summarizes the major steps of the Kennedy pathway and the Lands cycle. The Kennedy pathway encompasses synthesis steps mediated by , , , and diacylglycerol acyltransferase, as well as the reaction steps of de novo synthesis. The Lands cycle, depicted by blue arrows, involves the deacylation of de novo–synthesized by or the reverse reaction and the reacylation of to through . Several alternative reactions, including , PLD + , and the reversed reaction of , mediate - interconversion. synthesis can also be accomplished via . In the wild type, as shown in green arrows and lines, major flux of newly synthesized fatty acyl-CoAs (pool A, largely 18:1) is channeled through the sn-2 position of by . The s originating from deacylation mix with the nascent acyl-CoA to form pool B. In the lpcat1 lpcat2-2 mutant, compromised reacylation of 18:1 to is indicated with a stop sign, while both the Kennedy pathway and deacylation route are enhanced. The dashed line in red denotes a potential route of to LPA conversion catalyzed by an unidentified enzyme in plants.
Paper: Metabolic Interactions between the Lands Cycle and the Kennedy Pathway of Glycerolipid Synthesis in Arabidopsis Developing Seeds. Liping Wang, et al. Plant Cell. 2012 Nov;24(11):4652-4669. PMC3531858, F10
Pathway figure: Working Model of the Interplay between the Kennedy Pathway and the Lands Cycle.This model summarizes the major steps of the Kennedy pathway and the Lands cycle
